EC 1.2.1.11, aspartate-semialdehyde dehydrogenase (SABIO-RK enzyme)
Other names: L-aspartate-4-semialdehyde:NADP+ oxidoreductase (phosphorylating); aspartate semialdehyde dehydrogenase; aspartic semialdehyde dehydrogenase; L-aspartate-beta-semialdehyde:NADP+ oxidoreductase (phosphorylating); aspartic beta-semialdehyde dehydrogenase; ASA dehydrogenase
Class: Oxidoreductases > Acting on the aldehyde or oxo group of donors > With NAD(+) or NADP(+) as acceptor

Reactions measured:
- Phosphate + NADP+ + L-Aspartate 4-semialdehyde <-> H+ + NADPH + 4-Phospho-L-aspartate
- Phosphate + NAD+ + L-Aspartate 4-semialdehyde <-> NADH + H+ + 4-Phospho-L-aspartate
- H+ + NADPH + 4-Phospho-L-malate <-> Phosphate + NADP+ + 2-Hydroxy-4-oxobutanoic acid